2-Hydroxyphenethylamine
Mesocricetus auratus, Comparative Toxicogenomics Database, MeSH D015078

Effects on cell and tissue processes:
- 2-Hydroxyphenethylamine results in increased lipid catabolic process, in Adipocytes, White (PMID 10344530)
